COPZ2: innate immunity interactions
Curated in InnateDB. Organism: Homo sapiens.

EGR1 interacts with COPZ2 (physical association; COPZ2 dna). chromatin immunoprecipitation assay, lymphocyte, chronic myeloid leukemia cell line, PMID 20690147